EC 1.14.13.62: 4-hydroxyquinoline 3-monooxygenase

Reaction catalysed:
- quinolin-4-ol + NADH + O2 + H(+) = quinoline-3,4-diol + NAD(+) + H2O
Other names: 1-H-4-oxoquinoline 3-monooxygenase; quinolin-4(1H)-one 3-monooxygenase
Comments:
- quinolin-4-ol exists largely as the quinolin-4(1H)-one tautomer.
Class: Oxidoreductases (EC 1.-.-.-) > Acting on paired donors, with incorporation or reduction of molecular oxygen. The oxygen incorporated need not be derived from O2 (EC 1.14.-.-) > With NADH or NADPH as one donor, and incorporation of one atom of oxygen (EC 1.14.13.-)
Rhea reactions: quinolin-4-ol + NADH + O2 + H(+) = quinoline-3,4-diol + NAD(+) + H2O (RHEA:19325)
